iECH74115_1262: Folate Metabolism
Organism: Escherichia coli O157:H7 str. EC4115
9 reactions and 10 genes.

1. Glycolaldehyde dehydrogenase (GCALDD), EC 1.2.1.21
   Glycolaldehyde + H2O + NAD+ => Glycolate + 2 H+ + NADH  (cytosol)
   Genes: aldA [ECH74115_2021]
   Rhea 20004, 20002; KEGG R01333; MetaNetX MNXR100060

2. Aminomethyltransferase (FOMETRi), EC 2.1.2.10
   5-Formyltetrahydrofolate + H+ => H2O + 5,10-Methenyltetrahydrofolate  (cytosol)
   Genes: ECH74115_4205
   Rhea 34770, 34769; KEGG R02300; MetaNetX MNXR99614

3. Methenyltetrahydrofolate cyclohydrolase (MTHFC), EC 3.5.4.9, 1.5.1.15
   H2O + 5,10-Methenyltetrahydrofolate <=> 10-Formyltetrahydrofolate + H+  (cytosol)
   Genes: folD [ECH74115_0630]
   Rhea 23701, 23700; KEGG R01655; MetaNetX MNXR101748

4. Formyltetrahydrofolate deformylase (FTHFD), EC 3.5.1.10
   10-Formyltetrahydrofolate + H2O => Formate + H+ + 5,6,7,8-Tetrahydrofolate  (cytosol)
   Genes: purU [ECH74115_1717]
   Rhea 19833, 19835; KEGG R00944; MetaNetX MNXR99669

5. Formate-tetrahydrofolate ligase (FTHFLi), EC 6.3.4.3
   ATP + Formate + 5,6,7,8-Tetrahydrofolate => 10-Formyltetrahydrofolate + ADP + Phosphate  (cytosol)
   Rhea 20221, 20223; KEGG R00943; MetaNetX MNXR99672

6. Glycine Cleavage System (GLYCL), EC 1.4.4.2, 1.8.1.4, 2.1.2.10
   Glycine + NAD+ + 5,6,7,8-Tetrahydrofolate => CO2 + 5,10-Methylenetetrahydrofolate + NADH + Ammonium  (cytosol)
   Genes: gcvH [ECH74115_4195] and gcvP [ECH74115_4194] and gcvT [ECH74115_4196] and lpdA [ECH74115_0123]
   Rhea 27760, 27759; KEGG R01221; MetaNetX MNXR100330

7. Methylenetetrahydrofolate dehydrogenase (NADP) (MTHFD), EC 1.5.1.5
   5,10-Methylenetetrahydrofolate + NADP+ <=> 5,10-Methenyltetrahydrofolate + NADPH  (cytosol)
   Genes: folD [ECH74115_0630]
   Rhea 22814, 22813; KEGG R01220; MetaNetX MNXR101749

8. Tetrahydrofolate aminomethyltransferase (THFAT), EC 2.1.2.10
   H2O + 5,10-Methenyltetrahydrofolate => 5-Formyltetrahydrofolate + H+  (cytosol)
   Genes: glyA [ECH74115_3784]
   Rhea 34770, 34769; KEGG R02300; MetaNetX MNXR99614

9. 5,10-methylenetetrahydrofolate reductase (NADH) (MTHFR2), EC 1.5.1.20
   2 H+ + 5,10-Methylenetetrahydrofolate + NADH => 5-Methyltetrahydrofolate + NAD+  (cytosol)
   Genes: metF [ECH74115_5402]
   Rhea 19822, 19823; KEGG R07168; MetaNetX MNXR101751

Genes: ECH74115_4205, purU, aldA, gcvH, gcvP, gcvT, lpdA, folD, metF, glyA